RCAN1 (Homo sapiens): relations recorded in Comparative Toxicogenomics Database
Gene-to-gene relations here were derived automatically, often by joining two papers through a shared chemical. They need not mean that one gene acts on the other.

RCAN1 has its expression controlled by AGT; ESR2 [PMID 20404318]; NOG [PMID 27188386].
RCAN1 has its state changed by AQP7 [PMID 11972053, 32406909]; AQP9 [PMID 11972053, 19341753, 32406909]; AS3MT [PMID 28537708, 32406909]; CTSL [PMID 23968587, 32406909]; GSTO1 [PMID 16930657, 32406909]; PNP [PMID 12928150, 19248796, 32406909]; SLCO1B1 [PMID 16479312, 32406909].
RCAN1 is affected by 15-acetyldeoxynivalenol [PMID 23792671]; 17beta-estradiol [PMID 20404318, 31614463, 32145629]; 5-aza-2'-deoxycytidine [PMID 23300844]; Arsenic [PMID 32525701]; CGP 52608 [PMID 28238834]; Calcimycin [PMID 12927602]; Enterolactone [PMID 19167446]; L-ascorbic acid [PMID 16443354]; N(alpha)-methyl-L-tryptophan [PMID 31054353]; Polystyrenes [PMID 25102311]; Silver [PMID 26551752]; Zinc deficiency [PMID 18593933]; aflatoxin B1 [PMID 19770486, 27153756, 30157460]; all-trans-retinoic acid [PMID 16443354]; arsenite(3-) [PMID 32406909]; benzo[a]pyrene [PMID 19770486, 20106945, 21569818, 21632981, 22228805, 22316170 and 3 more]; benzo[a]pyrene diol epoxide I [PMID 19150397]; bis(2-ethylhexyl) phthalate [PMID 31163220]; bisphenol A [PMID 18007998, 25181051, 27685785, 32145629, 32156529]; calcitriol [PMID 21592394]; cisplatin [PMID 23300844, 27392435]; coumestrol [PMID 19167446]; cyclosporin A [PMID 25562108, 27989131]; dexamethasone [PMID 12782123]; dicrotophos [PMID 28302478].
RCAN1 is affected by dimethylarsinous acid [PMID 23487506]; dipyridamole; dorsomorphin [PMID 27188386]; doxorubicin [PMID 29803840]; geldanamycin [PMID 26705709]; geraniol [PMID 27683099]; hydrogen peroxide [PMID 12927602]; ionomycin [PMID 12927602]; lead(0) [PMID 19921347, 28903495]; lithium chloride [PMID 15711924]; menadione [PMID 12927602]; methyl methanesulfonate [PMID 23649840]; methylarsonous acid [PMID 23487506]; nickel atom [PMID 24768652]; nickel dichloride [PMID 17312168]; nickel sulfate [PMID 16780908]; panobinostat [PMID 26272509, 27188386]; paracetamol [PMID 21420995]; peroxynitrous acid [PMID 12927602]; phenylarsine oxide [PMID 12927602]; phenylmercury acetate [PMID 26272509, 27188386]; sirolimus [PMID 25307878]; sodium arsenite [PMID 28595984, 34032870]; sunitinib [PMID 31533062]; tamoxifen [PMID 15604281].
RCAN1 is affected by testosterone [PMID 21592394]; thapsigargin [PMID 29453283]; theophylline [PMID 16083514]; trichostatin A [PMID 24935251, 26272509, 27188386]; urethane [PMID 28818685]; valproic acid [PMID 23179753, 24383497, 24935251, 25979313, 26272509, 27188386 and 1 more]; valsartan [PMID 19225232]; vorinostat [PMID 27188386].
RCAN1 is in a complex with G3BP1; RORA.